Class: catalytic receptor

Ligands:
- Endogenous: ectodysplasin A1 [EDA] (human; PMID 11039935)

Rank order of potency: TRAF1, TRAF2, TRAF3 (Human)

Target: ectodysplasin 1, anhidrotic receptor
Family: Tumour necrosis factor (TNF) receptor family
Genes: human EDAR; mouse Edar; rat Edar